1,4-dihydroxy-6-naphthoate biosynthesis (MetaCyc pathway class)

ModelSEED biochemistry holds 8 reactions in this class.

Broader classes: Menaquinol Biosynthesis; Quinol and Quinone Biosynthesis; Cofactor, Prosthetic Group, Electron Carrier, and Vitamin Biosynthesis

Pathways whose reactions all fall in this class (2):
- 1,4-dihydroxy-6-naphthoate biosynthesis I (7 reactions)
- 1,4-dihydroxy-6-naphthoate biosynthesis II (7 reactions)